Organism: Mycobacterium leprae TN
Source: RegPrecise 3
Regulator type: Transcription factor
Regulation mode: repressor
Size: 4 genes in 3 operons
Method: comparative genomics reconstruction; positions are relative to the first gene's start codon

Regulated operons:
- COG2331. Site: CTAGCACTTGGCACGGTAGAGTGCCAG at -54 (score 6.6). Genes: COG2331 (ML0180): Conserved hypothetical protein.
- groL2. Sites: CTTGCACTCGCCTTAGGGGAGTGCTAA at -196 (score 6.5); CTGGCACTCGCGATCAGCGAGTGCCAG at -161 (score 6.6). Genes: groL2 (ML0317): Heat shock protein 60 family chaperone GroEL.
- groS-groL. Site: CTAGCACTCGCGTGTATAGAGTGCTAG at -236 (score 7.1). Genes: groS (ML0380): Heat shock protein 60 family co-chaperone GroES; groL (ML0381): Heat shock protein 60 family chaperone GroEL.

Regulon: HrcA regulon
Biological process: Heat shock response
Effector: Heat shock
Regulator family: HrcA
Regulator locus tag: ML0624
Regulog: HrcA - Mycobacteriaceae
